SynGO synapse annotation of Tprg1l
Organism: Rattus norvegicus
Type: Gene Ontology causal activity model
Rationale: Fig. 4 shows that Mover knockdown increases the vesicular release probability, resulting in an increased and accelerated short-term depression, whereas release-ready pool size and synaptic vesicle replenishment are not altered. Fig. 6 confirms by presynaptic capacitance recordings an increased vesicular release probability after knockdown of Mover. 28/01/2021 Dnyanada: The term "regulation of..." was used for this annotation as the knockdown of Mover does not completely abrogate the effect on presynaptic synaptic vesicle release.. Experimental description: Sprague Dawly rats were injected with AAV particles into the VCN at P2 as described earlier (p. 530; Exp. Procedues). P12/P13 rats previously injected with AAV particles ... (p. 530)

Annotated activities:
1. activity of Tprg1l [RNAi, patch-clamp recording: PMID 26212709]
   part of: regulation of synaptic vesicle exocytosis (occurs in glutamatergic synapse (part of brainstem)) [PMID 26212709]

2. activity of Tprg1l [RNAi, patch-clamp recording: PMID 26212709]
   part of: regulation of synaptic vesicle exocytosis (occurs in calyx of Held) [PMID 26212709]

Gene products: Tprg1l